Increase, Mitochondrial dysfunction
Key event 177, AOP-Wiki

Level of organisation: Cellular
Cell type: eukaryotic cell
Organ: organ
Component: object mitochondrion (GO:0005739), action functional change
Upstream events: Inhibition, NADH-ubiquinone oxidoreductase  (complex I); Accumulation, Triglyceride; Increased, Intracellular Calcium overload; Activation, Nicotinic acetylcholine receptor; Inhibition, Phospholipase A; Disruption, Lysosome; Direct mitochondrial inhibition; Decompartmentalization; narcosis; Increase, Oxidative Stress / Activation, PMK-1 P38 MAPK; Depletion, mtDNA; Alkylation, Protein; Decreased, mitochondrial oxidative phosphorylation; Increase, Reactive oxygen species; benzoquinone imine and acylglucuronide metabolites; Activation, PARP1; Increase, Oxidative Stress; Decrease, Mitochondrial membrane potential; Increase, DNA damage; Inhibition, Mitochondrial Electron Transport Chain Complexes; Decrease, Fatty acid beta-oxidation; Increase, intracellular calcium; Inhibition, Mitochondrial complex III; Succinate dehydrogenase, inhibited; Mitochondrial Complex IV inhibition; Increase, Hepatocellular lipotoxicity; Increase, TDP-43 aggregation
Downstream events: Degeneration of dopaminergic neurons of the nigrostriatal pathway; Proteostasis, impaired; Increase, Cell injury/death; Altered, Ca2+-calmodulin activated signal transduction; Decrease of neuronal network function; impaired, Hive thermoregulation; Overwhelmed, Mitochondrial DNA repair mechanisms; Occurrence, Cytoplasmic vacuolization (hepatocyte); Occurrence, Ballooning degeneration (hepatocyte); Occurrence, Cytoplasmic vacuolization (Bile duct cell); Occurrence, Cytoplasmic vacuolization (kupffer cell); Weakened, Colony; Apoptosis; Necrosis; Increase, Cytotoxicity (renal tubular cell); Mitochondrial ATP production, decreased; Increase, Reactive oxygen species; Urothelial cell injury/death; Apoptotic cell death; Increase, Endoplasmic reticulum stress; Altered gene expression, NRF2 dependent antioxidant pathway; Inhibition, Nuclear factor kappa B (NF-kB); Increase, Apoptosis; Proteasomal dysfunction; Increase, Oxidative Stress; Impaired insulin signaling; increased，Vascular endothelial dysfunction; Neuroinflammation
Taxa (evidence): human (high), mouse (high), rat (high), Drosophila melanogaster (high), Caenorhabditis elegans (high)
Life stages: All life stages
Sex: Male (high), Female (high)

Part of:
- Inhibition of the mitochondrial complex I of nigro-striatal neurons leads to parkinsonian motor deficits (AOP 3, as key event)
- LXR activation leading to hepatic steatosis (AOP 34, as key event)
- Binding of agonists to ionotropic glutamate receptors in adult brain causes excitotoxicity that mediates neuronal cell death, contributing to learning and memory impairment. (AOP 48, as key event)
- Nicotinic acetylcholine receptor activation contributes to abnormal foraging and leads to colony death/failure 1 (AOP 77, as key event)
- Nicotinic acetylcholine receptor activation contributes to abnormal role change within the worker bee caste leading to colony death failure 1 (AOP 78, as key event)
- Nicotinic acetylcholine receptor activation contributes to impaired hive thermoregulation and leads to colony loss/failure (AOP 79, as key event)
- Nicotinic acetylcholine receptor activation contributes to accumulation of damaged mitochondrial DNA and leads to colony loss/failure (AOP 80, as key event)
- Nicotinic acetylcholine receptor activation contributes to abnormal foraging and leads to colony loss/failure (AOP 87, as key event)
- Phospholipase A2 (LPLA2) inhibitors leading to hepatotoxicity (AOP 130, as key event)
- Endocytic lysosomal uptake leading to liver fibrosis (AOP 144, as key event)
- Nicotinic acetylcholine receptor activation contributes to mitochondrial dysfunction and leads to colony loss/failure (AOP 178, as key event)
- Estrogen receptor activation leading to breast cancer (AOP 200, as key event)
- AOP from chemical insult to cell death (AOP 205, as key event)
- NADPH oxidase and P38 MAPK activation leading to reproductive failure in Caenorhabditis elegans (AOP 207, as key event)
- Inhibition of mitochondrial DNA polymerase gamma leading to kidney toxicity (AOP 256, as key event)
- Renal protein alkylation leading to kidney toxicity (AOP 258, as key event)
- Mitochondrial complex inhibition leading to liver injury (AOP 273, as key event)
- AOP for urothelial carcinogenesis due to chemical cytotoxicity by mitochondrial impairment (AOP 335, as molecular initiating event)
- Immune mediated hepatitis (AOP 362, as key event)
- Dysregulated prolonged Toll Like Receptor 9 (TLR9) activation leading to Multi Organ Failure involving Acute Respiratory Distress Syndrome (ARDS) (AOP 377, as key event)
- Toxicological mechanisms of hepatocyte apoptosis through the PARP1 dependent cell death pathway (AOP 423, as key event)
- Inhibition of mitochondrial electron transport chain (ETC) complexes leading to kidney toxicity (AOP 437, as key event)
- Kidney failure induced by inhibition of mitochondrial electron transfer chain through apoptosis, inflammation and oxidative stress pathways (AOP 447, as key event)
- Calcium overload in dopaminergic neurons of the substantia nigra leading to parkinsonian motor deficits (AOP 464, as key event)
- DNA adduct formation leading to kidney failure (AOP 472, as key event)
- Adverse Outcome Pathways diagram related to PBDEs associated male reproductive toxicity (AOP 476, as key event)
- Mitochondrial complexes inhibition leading to left ventricular function decrease via increased myocardial oxidative stress (AOP 479, as key event)
- Mitochondrial complexes inhibition leading to heart failure via decreased ATP production (AOP 480, as key event)
- AOPs of amorphous silica nanoparticles: ROS-mediated oxidative stress increased respiratory dysfunction and diseases. (AOP 481, as key event)
- ERa inactivation alters mitochondrial functions and insulin signalling in skeletal muscle and leads to insulin resistance and metabolic syndrome (AOP 497, as key event)
- Activation of MEK-ERK1/2 leads to deficits in learning and cognition via ROS and apoptosis (AOP 500, as key event)
- Nrf2 inhibition leading to vascular disrupting effects through activating apoptosis signal pathway and mitochondrial dysfunction (AOP 509, as key event)
- The AOP framework on ROS-mediated oxidative stress induced vascular disrupting effects (AOP 511, as key event)
- Endocytotic lysosomal uptake leads to intestinal barrier disruption (AOP 530, as key event)
- Inhibition of the mitochondrial complex III of nigro-striatal neurons leads to parkinsonian motor deficits (AOP 587, as key event)
- Inhibition of the mitochondrial complex II of nigro-striatal neurons leads to parkinsonian motor deficits (AOP 588, as key event)
- Inhibition of the mitochondrial complex IV of nigro-striatal neurons leads to parkinsonian motor deficits (AOP 589, as key event)
- Emerging OPFRS reproductive outcome pathway (AOP 595, as key event)
- Calcineurin inhibitor induced nephrotoxicity leading to kidney failure (AOP 622, as key event)
- Increased 11β-Hydroxysteroid dehydrogenase type 1 activity leading to MASLD progression via insulin resistance-associated mitochondrial dysfunction (AOP 624, as key event)
- Increased 11β-Hydroxysteroid dehydrogenase type 1 activity leading to MASLD progression via lipogenesis-associated mitochondrial dysfunction (AOP 627, as key event)
- Increase in reactive oxygen species (ROS) leading to human amyotrophic lateral sclerosis (ALS) (AOP 636, as key event)
- Binding and activation of AhR lead to cardiovascular aging (AOP 645, as key event)

How it works:
Mitochondrial dysfunction is a consequence of inhibition of the respiratory chain leading to oxidative stress.
Mitochondria can be found in all cells and are considered the most important cellular consumers of oxygen. Furthermore, mitochondria possess numerous redox enzymes capable of transferring single electrons to oxygen, generating the superoxide (O2-). Some mitochondrial enzymes that are involved in reactive oxygen species (ROS) generation include the electron-transport chain (ETC) complexes I, II and III; pyruvate dehydrogenase (PDH) and glycerol-3-phosphate dehydrogenase (GPDH). The transfer of electrons to oxygen, generating superoxide, happens mainly when these redox carriers are charged enough with electrons and the potential energy for transfer is elevated, like in the case of high mitochondrial membrane potential. In contrast, ROS generation is decreased if there are not enough electrons and the potential energy for the transfer is not sufficient (reviewed in Lin and Beal, 2006).
Cells are also able to detoxify the generated ROS due to an extensive antioxidant defence system that includes superoxide dismutases, glutathione peroxidases, catalase, thioredoxins, and peroxiredoxins in various cell organelles (reviewed in Lin and Beal, 2006). It is worth mentioning that, as in the case of ROS generation, antioxidant defences are also closely related to the redox and energetic status of mitochondria. If mitochondria are structurally and functionally healthy, an antioxidant defence mechanism balances ROS generation, and there is not much available ROS production. However, in case of mitochondrial damage, the antioxidant defence capacity drops and ROS generation takes over. Once this happens, a vicious cycle starts and ROS can further damage mitochondria, leading to more free-radical generation and further loss of antioxidant capacity. During mitochondrial dysfunction the availability of ATP also decreases, which is considered necessary for repair mechanisms after ROS generation.
A number of proteins bound to the mitochondria or endoplasmic reticulum (ER), especially in the mitochondria-associated ER membrane (MAM), are playing an important role of communicators between these two organelles (reviewed Mei et al., 2013). ER stress induces mitochondrial dysfunction through regulation of Ca2+ signaling and ROS production (reviewed Mei et al., 2013). Prolonged ER stress leads to release of Ca2+ at the MAM and increased Ca2+ uptake into the mitochondrial matrix, which induces Ca2+-dependent mitochondrial outer membrane permeabilization and apoptosis. At the same, ROS are produced by proteins in the ER oxidoreductin 1 (ERO1) family. ER stress activates ERO1 and leads to excessive production of ROS, which, in turn, inactivates SERCA and activates inositol-1,4,5- trisphosphate receptors (IP3R) via oxidation, resulting in elevated levels of cytosolic Ca2+, increased mitochondrial uptake of Ca2+, and ultimately mitochondrial dysfunction. Just as ER stress can lead to mitochondrial dysfunction, mitochondrial dysfunction also induces ER Stress (reviewed Mei et al., 2013). For example, nitric oxide disrupts the mitochondrial respiratory chain and causes changes in mitochondrial Ca2+ flux which induce ER stress. Increased Ca2+ flux triggers loss of mitochondrial membrane potential (MMP), opening of mitochondrial permeability transition pore (mPTP), release of cytochrome c and apoptosis inducing factor (AIF), decreasing ATP synthesis and rendering the cells more vulnerable to both apoptosis and necrosis (Wang and Qin, 2010).
Metal-induced Mitochondrial Dysfunction
Mitochondria are an important site of Ca2+ regulation and storage, taking up Ca2+ ions electrophoretically from the cytosol through a Ca2+ uniporter, which can then accumulate in the mitochondria (Roos et al., 2012; Orrenius et al., 2015). Similarities between calcium and metals, such as cadmium and lead, makes the entrance and accumulation of these metals into the mitochondria via calcium metals possible by mode of molecular mimicry (Mathews et al., 2013; Adiele et al., 2012). The outer mitochondrial membrane also contains the divalent metal transporter (DMT1), which allows for mitochondrial uptake of divalent metals such as Fe and Mn. When cells are under heavy metal-induced stress, DMT has been shown to be overexpressed in the mitochondrial membrane, making the mitochondria targets of metal toxicity and accumulation.
Heavy metal exposure in aerobic organisms increases ROS formation through redox cycling, where metals with different valence states (Fe, Cu, Cr, etc.) directly produce ROS as they are reduced by cellular antioxidants and then react with oxygen (Shaki et al., 2012; Shaki et al., 2013; Pourahmad et al., 2006; Santos et al., 2007). The production of highly reactive hydroxyl radicals under mitochondrial oxidative stress and in the presence of transition metals occurs via the Fenton reaction or Haber-Weiss reaction (Hancock et al., 2001; Valko et al., 2005; Adam-Vizi et al., 2010). Metals and ROS are capable of damaging mitochondrial DNA as well as mechanisms of DNA repair and proliferation arrest (Valko et al., 2005). Metals and ROS have the potential to directly damage mitochondrial membranes and structure by binding to and oxidizing membrane lipids and proteins. This structural damage can collapse the MMP and lead to the opening of the MPTP (Orrenius et al., 2015; Roos et al., 2012; Pourahmad et al., 2006). Uranium and mercury, for example, have both been shown to directly inhibit the mitochondrial electron transport chain and interfere with ATP production (Shaki et al., 2012; Roos et al., 2012). Furthermore, as previously mentioned, metals have been shown to inhibit ROS-detoxifying enzymes. By binding to these enzymes, metals can inhibit their antioxidant functions, and cause an accumulation of ROS and increased synthesis of more antioxidant enzymes in order to combat the oxidative stress (Blajszczak and Bonini, 2017).
Summing up: Mitochondria play a pivotal role in cell survival and cell death because they are regulators of both energy metabolism and apoptotic/necrotic pathways (Fiskum, 2000; Wieloch, 2001; Friberg and Wieloch, 2002). The production of ATP via oxidative phosphorylation is a vital mitochondrial function (Kann and Kovács, 2007; Nunnari and Suomalainen, 2012). The ATP is continuously required for signalling processes (e.g. Ca2+ signalling), maintenance of ionic gradients across membranes, and biosynthetic processes (e.g. protein synthesis, heme synthesis or lipid and phospholipid metabolism) (Kang and Pervaiz, 2012), and (Green, 1998; McBride et al., 2006). Inhibition of mitochondrial respiration contributes to various cellular stress responses, such as deregulation of cellular Ca2+ homeostasis (Graier et al., 2007) and ROS production (Nunnari and Suomalainen, 2012; reviewed Mei et al., 2013).). It is well established in the existing literature that mitochondrial dysfunction may result in: (a) an increased ROS production and a decreased ATP level, (b) the loss of mitochondrial protein import and protein biosynthesis, (c) the reduced activities of enzymes of the mitochondrial respiratory chain and the Krebs cycle, (d) the loss of the mitochondrial membrane potential, (e) the loss of mitochondrial motility, causing a failure to re-localize to the sites with increased energy demands (f) the destruction of the mitochondrial network, and (g) increased mitochondrial Ca2+ uptake, causing Ca2+ overload (reviewed in Lin and Beal, 2006; Graier et al., 2007), (h) the rupture of the mitochondrial inner and outer membranes, leading to (i) the release of mitochondrial pro-death factors, including cytochrome c (Cyt. c), apoptosis-inducing factor, or endonuclease G (Braun, 2012; Martin, 2011; Correia et al., 2012; Cozzolino et al., 2013), which eventually leads to apoptotic, necrotic or autophagic cell death (Wang and Qin, 2010). Due to their structural and functional complexity, mitochondria present multiple targets for various compounds.

How it is measured or detected:
Mitochondrial dysfunction can be detected using isolated mitochondria, intact cells or cells in culture as well as in vivo studies. Such assessment can be performed with a large range of methods (revised by Brand and Nicholls, 2011) for which some important examples are given. All approaches to assess mitochondrial dysfunction fall into two main categories: the first assesses the consequences of a loss-of-function, i.e. impaired functioning of the respiratory chain and processes linked to it. Some assay to assess this have been described for KE1, with the limitation that they are not specific for complex I. In the context of overall mitochondrial dysfunction, the same assays provide useful information, when performed under slightly different assay conditions (e.g. without addition of complex III and IV inhibitors). The second approach assesses a ‘non-desirable gain-of-function’, i.e. processes that are usually only present to a very small degree in healthy cells, and that are triggered in a cell, in which mitochondria fail.
I. Mitochondrial dysfunction assays assessing a loss-of function.
1. Cellular oxygen consumption.
See KE1 for details of oxygen consumption assays. The oxygen consumption parameter can be combined with other endpoints to derive more specific information on the efficacy of mitochondrial function. One approach measures the ADP-to-O ratio (the number of ADP molecules phosphorylated per oxygen atom reduced (Hinkle, 1995 and Hafner et al., 1990). The related P/O ratio is calculated from the amount of ADP added, divided by the amount of O2 consumed while phosphorylating the added ADP (Ciapaite et al., 2005; Diepart et al., 2010; Hynes et al., 2006; James et al., 1995; von Heimburg et al., 2005).
2. Mitochondrial membrane potential (Δψm ).
- Revision of AOP3 (Project: NP/EFSA/PREV/2024/02): The mitochondrial membrane potential (Δψm) is the electric potential difference across the inner mitochondrial membrane. It requires a functioning respiratory chain in the absence of mechanisms that dissipate the proton gradient without coupling it to ATP production. Quantitative assessment of ΔΨm in living cells is most commonly achieved through the use of cationic, lipophilic fluorescent probes that accumulate within the mitochondrial matrix in proportion to the electrochemical gradient (Leonard et al., 2014). Among these, tetramethylrhodamine derivatives such as TMRE (tetramethylrhodamine ethyl ester) and TMRM (tetramethylrhodamine methyl ester) are widely employed due to their reversible, potential-dependent distribution across the inner mitochondrial membrane (Scaduto and Grotyohann, 1999; Creed and McKenzie, 2019). When applied at non-quenching, nanomolar concentrations, these dyes allow linear and quantitative detection of ΔΨm, as fluorescence intensity directly correlates with mitochondrial polarization. Detection can be performed by flow cytometry for population-level quantification, by high-content microscopy for spatially resolved analysis, or by fluorescence plate readers for higher throughput (Wong and Cortopassi, 2002; Valdebenito and Dunchen, 2022). Quantitative interpretation requires the use of appropriate controls, typically involving treatment with protonophores such as FCCP or CCCP, which fully dissipate ΔΨm and thereby establish baseline fluorescence, and inhibitors such as oligomycin or antimycin A to reveal different components of mitochondrial respiration. In parallel, dyes such as JC-1 are also used, though their ratiometric readout is less sensitive at low potentials and more prone to artifacts compared with TMRE or TMRM (Leonard et al., 2022). For accurate normalization, measurements are often corrected for cell number, mitochondrial content, or total protein, and fluorescence changes are expressed relative to maximal depolarization. In addition to chemical probes, genetically encoded sensors, such as mitochondria-targeted fluorescent proteins fused to potential-sensitive domains, provide complementary tools for ΔΨm monitoring in live-cell and in vivo contexts (Leonard et al., 2022). - Not endorsed
3. Enzymatic activity of the electron transport system (ETS).
Determination of ETS activity can be dene following Owens and King's assay (1975). The technique is based on a cell-free homogenate that is incubated with NADH to saturate the mitochondrial ETS and an artificial electron acceptor [l - (4 -iodophenyl) -3 - (4 -nitrophenyl) -5-phenylte trazolium chloride (INT)] to register the electron transmission rate. The oxygen consumption rate is calculated from the molar production rate of INT-formazan which is determined spectrophotometrically (Cammen et al., 1990).
4. ATP content.
For the evaluation of ATP levels, various commercially-available ATP assay kits are offered based on luciferin and luciferase activity. For isolated mitochondria various methods are available to continuously measure ATP with electrodes (Laudet 2005), with luminometric methods, or for obtaining more information on different nucleotide phosphate pools (e.g. Ciapaite et al., (2005).
- Revision of AOP3 (Project: NP/EFSA/PREV/2024/02):
Determination of mitochondrial ATP production based on extracellular flux analysis
The method is based on the detection of OCR (Oxygen Consumption Rate) that represents mitochondrial respiration as well as on the detection of ECAR (extracellular acidification rate) / proton efflux rate (PER): reflects extracellular acidification, a proxy for glycolysis (lactate release) plus contributions from CO₂/HCO₃⁻. PER is preferred over raw ECAR since it corrects for CO₂-derived acidification (Desousa et al., 2023; Espinosa et al., 2022). Application of inhibitors of individual complexes of the respiratory chain allows the detection of ATP-linked OCR: portion of oxygen consumption directly driving ATP synthesis (lost after ATP synthase inhibition) (Yoo et al., 2024). The proton leak & non-mitochondrial OCR represents remaining oxygen consumption after ATP synthase and electron transport chain inhibitor addition. The difference yields the ATP-coupled respiration component.
Calculation of mitochondrial ATP production
Mito ATP production rate (pmol ATP/min) = OCRATP (pmol O2/min) × 2 × P/O
OCR_ATP: ATP-coupled portion of OCR.
Factor 2: each O₂ molecule contains two oxygen atoms.
P/O ratio: number of ATP molecules synthesized per oxygen atom reduced. A mean P/O ≈ 2.75 is typically assumed (validated across many cell types but substrate- and condition-dependent) (Plitzko and Loesgen, 2018; Mookerjee et al., 2017; Motawe et al., 2024).
Limitations
P/O ratio varies by substrate (glucose vs. fatty acids), cell type, and conditions. Fixed values are approximations.
Non-mitochondrial oxygen consumption (oxidases, peroxidases, etc.) can confound OCR, hence use of ETC inhibitors.
PER vs. ECAR: CO₂-driven acidification must be corrected to avoid overestimating glycolytic ATP.
Normalization: results are usually expressed per cell, protein content, DNA, or mitochondrial mass — interpretation depends on normalization method.
- Not endorsed
II. Mitochondrial dysfunction assays assessing a gain-of function.
1. Mitochondrial permeability transition pore opening (PTP).
The opening of the PTP is associated with a permeabilization of mitochondrial membranes, so that different compounds and cellular constituents can change intracellular localization. This can be measured by assessment of the translocation of cytochrome c, adenylate kinase or AIF from mitochondria to the cytosol or nucleus. The translocation can be assessed biochemically in cell fractions, by imaging approaches in fixed cells or tissues or by life-cell imaging of GFP fusion proteins (Single 1998; Modjtahedi 2006). An alternative approach is to measure the accessibility of cobalt to the mitochondrial matrix in a calcein fluorescence quenching assay in live permeabilized cells (Petronilli et al., 1999).
2. mtDNA damage as a biomarker of mitochondrial dysfunction.
Various quantitative polymerase chain reaction (QPCR)-based assays have been developed to detect changes of DNA structure and sequence in the mitochondrial genome. mtDNA damage can be detected in blood after low-level rotenone exposure, and the damage persists even after CI activity has returned to normal. With a more sustained rotenone exposure, mtDNA damage is also detected in skeletal muscle. These data support the idea that mtDNA damage in peripheral tissues in the rotenone model may provide a biomarker of past or ongoing mitochondrial toxin exposure (Sanders et al., 2014a and 2014b).
3. Generation of ROS and resultant oxidative stress.
a. General approach. Electrons from the mitochondrial ETS may be transferred ‘erroneously’ to molecular oxygen to form superoxide anions. This type of side reaction can be strongly enhanced upon mitochondrial damage. As superoxide may form hydrogen peroxide, hydroxyl radicals or other reactive oxygen species, a large number of direct ROS assays and assays assessing the effects of ROS (indirect ROS assays) are available (Adam-Vizi, 2005; Fan and Li 2014). Direct assays are based on the chemical modification of fluorescent or luminescent reporters by ROS species. Indirect assays assess cellular metabolites, the concentration of which is changed in the presence of ROS (e.g. glutathione, malonaldehyde, isoprostanes,etc.) At the animal level the effects of oxidative stress are measured from biomarkers in the blood or urine.
b. Measurement of the cellular glutathione (GSH) status. GSH is regenerated from its oxidized form (GSSH) by the action of an NADPH dependent reductase (GSSH + NADPH + H+ à 2 GSH + NADP+). The ratio of GSH/GSSG is therefore a good indicator for the cellular NADH+/NADPH ratio (i.e. the redox potential). GSH and GSSH levels can be determined by HPLC, capillary electrophoresis, or biochemically with DTNB (Ellman’s reagent). As excess GSSG is rapidly exported from most cells to maintain a constant GSH/GSSG ratio, a reduction of total glutathione (GSH/GSSG) is often a good surrogate measure for oxidative stress.
c. Quantification of lipid peroxidation. Measurement of lipid peroxidation has historically relied on the detection of thiobarbituric acid (TBA)-reactive compounds such as malondialdehyde generated from the decomposition of cellular membrane lipid under oxidative stress (Pryor et al., 1976). This method is quite sensitive, but not highly specific. A number of commercial assay kits are available for this assay using absorbance or fluorescence detection technologies. The formation of F2-like prostanoid derivatives of arachidonic acid, termed F2-isoprostanes (IsoP) has been shown to be more specific for lipid peroxidation. A number of commercial ELISA kits have been developed for IsoPs, but interfering agents in samples requires partial purification before analysis. Alternatively, GC/MS may be used, as robust (specific) and sensitive method.
d. Detection of superoxide production. Generation of superoxide by inhibition of complex I and the methods for its detection are described by Grivennikova and Vinogradov (2014). A range of different methods is also described by BioTek (http://www.biotek.com/resources/articles/reactive-oxygen-species.html). The reduction of ferricytochrome c to ferrocytochrome c may be used to assess the rate of superoxide formation (McCord, 1968). Like in other superoxide assays, specificity can only be obtained by measurements in the absence and presence of superoxide dismutase. Chemiluminescent reactions have been used for their increased sensitivity. The most widely used chemiluminescent substrate is lucigenin. Coelenterazine has also been used as a chemiluminescent substrate. Hydrocyanine dyes are fluorogenic sensors for superoxide and hydroxyl radical, and they become membrane impermeable after oxidation (trapping at site of formation). The best characterized of these probes are Hydro-Cy3 and Hydro-Cy5. generation of superoxide in mitochondria can be visualized using fluorescence microscopy with MitoSOX™ Red reagent (Life Technologies). MitoSOX™ Red reagent is a cationic derivative of dihydroethidium that permeates live cells and accumulates in mitochondria.
e. Detection of hydrogen peroxide (H2O2) production. There are a number of fluorogenic substrates, which serve as hydrogen donors that have been used in conjunction with horseradish peroxidase (HRP) enzyme to produce intensely fluorescent products in the presence of hydrogen peroxide (Zhou et al., 1997: Ruch et al., 1983). The more commonly used substrates include diacetyldichloro-fluorescein, homovanillic acid, and Amplex® Red. In these examples, increasing amounts of H2O2 form increasing amounts of fluorescent product (Tarpley et al., 2004).
Summing up, mitochondrial dysfunction can be measured by: • ROS production: superoxide (O2-), and hydroxyl radicals (OH−) • Nitrosative radical formation such as ONOO− or directly by: • Loss of mitochondrial membrane potential (MMP) • Opening of mitochondrial permeability transition pores (mPTP) • ATP synthesis • Increase in mitochondrial Ca2+ • Cytochrome c release • AIF (apoptosis inducing factor) release from mitochondria • Mitochondrial Complexes enzyme activity • Measurements of mitochondrial oxygen consumption • Ultrastructure of mitochondria using electron microscope and mitochondrial fragmentation measured by labelling with DsRed-Mito expression (Knott et al, 2008) Mitochondrial dysfunction-induced oxidative stress can be measured by: • Reactive carbonyls formations (proteins oxidation) • Increased 8-oxo-dG immunoreactivity (DNA oxidation) • Lipid peroxidation (formation of malondialdehyde (MDA) and 4- hydroxynonenal (HNE) • 3-nitrotyrosine (3-NT) formation, marker of protein nitration • Translocation of Bid and Bax to mitochondria • Measurement of intracellular free calcium concentration ([Ca2+]i): Cells are loaded with 4 μM fura-2/AM). • Ratio between reduced and oxidized form of glutathione (GSH depletion) (Promega assay, TB369; Radkowsky et al., 1986) • Neuronal nitric oxide synthase (nNOS) activation that is Ca2+-dependent. All above measurements can be performed as the assays for each readout are well established in the existing literature (e.g. Bal-Price and Brown, 2000; Bal-Price et al., 2002; Fujikawa, 2015; Walker et al., 1995). See also KE Oxidative Stress, Increase
Assay Type & Measured Content | Description | Dose Range Studied | Assay Characteristics (Length/Ease of use/Accuracy)
Rhodamine 123 Assay Measuring Mitochondrial membrane potential (MMP) and its collapse (Shaki et al., 2012) | Mitochondrial uptake of cationic fluorescent dye, rhodamine 123, is used for estimation of mitochondrial membrane potential. The fluorescence was monitored using Schimadzou RF-5000U fluorescence spectrophotometer at the excitation and emission wavelength of 490 nm and 535 nm, respectively. | 50, 100 and 500 μM of uranyl acetate | Short / easy Medium accurancy
TMRE fluorescence Assay Measuring Mitochondrial permeability transition pore (mPTP) opening (Huser et al., 1998) | Laser scanning confocal microscopy in combination with the potentiometric fluorescence dye tetramethylrhodamine ethyl ester to monitor relative changes in membrane potential in single isolated cardiac mitochondria. The cationic dye distributes across the membrane in a voltage-dependent manner. Therefore, the large potential gradient across the inner mitochondrial membrane results in the accumulation of the fluorescent dye within the matrix compartment. Rapid depolarizations are caused by the opening of the transition pore. | 1 µM cyclosporin A | Short / easy Low accurancy
GSH / GSSG Determination Assay Measuring cellular glutathione (GSH) status; ratio of GSH/GSSG (Owen & Butterfield, 2010; Shaki et al., 2013) | GSH and GSSG levels are determinted biochemically with DTNB (Ellman’s reagent). The developed yellow color was read at 412 nm on a spectrophotometer. | 100 µM uranyl acetate | Short / easy Low accurancy
TBARS Assay Quantification of lipid peroxidation (Yuan et al., 2016) | MDA content, a product of lipid peroxidation, was measured using a thiobarbituric acid reactive substances (TBARS) assay. Briefly, the kidney cells were collected in 1 ml PBS buffer solution (pH 7.4) and sonicated. MDA reacts with thiobarbituric acid forming a colored product which can be measured at an absorbance of 532 nm. | 200, 400, 800 µM uranyl acetate | Medium / medium High accurancy
Aequorin-based bioluminescence assay Increase in mitochondrial Ca2+ influx (Pozzan & Rudolf, 2009) | Together with GFP, the aequorin moiety acts as Ca2+ sensor in vivo, which delivers emission energy to the GFP acceptor molecule in a BRET (Bioluminescence Resonance Energy Transfer) process; the Ca2+ can then be visualized with fluorescence microscopy. | | Short / easy Low accurancy
Western blot & immunostaining analyses Measuring cytochrome c release (Chen et al., 2000) | Examining the redistribution of Cyto c in cytosolic and mitochondrial cellular fractions. Cells are homogenized and centrifuged, then prepared for immunoblots. Cellular fractions were washed in PBS and lysed in 1% NP-40 buffer. Cellular proteins were separated by SDS–PAGE, transferred onto nitrocellulose membranes, probed using immunoblot analyses with antibodies specific to cyto c (6581A for Western and 65971A for immunostaining; Pharmingen) | | Short / easy Medium accurancy
Quantikine Rat/Mouse Cytochrome c Immunoassay Measuring cytochrome c release (Shaki et al., 2012) | Cytochrome C release was measured a monoclonal antibody specific for rat/mouse cytochrome c was precoated onto the microplate. Seventy-five microliter of conjugate (containing mono- clonal antibody specific for cytochrome c conjugated to horseradish peroxidase). After 2 h of incubation, the substrate solution (100 μl) was added to each well and incubated for 30 min. After 100 μl of the stop solution was added to each well; the optical density of each well was determined by the aforementioned microplate spectrophotometer set to 450 nm. | | Short / easy Low accurancy
Membrane potential and cell viability – Flow Cytometry Measuring cytochrome c release (Kruidering et al., 1997) | “Dc and viability were determined by analyzing the R123 and propidium iodide fluorescence intensity with a FACScan flow cytometer (Becton Dickinson, San Jose, CA) equipped with an argon laser, with the Lysis software program (Becton Dickinson). R123 is a cationic dye that accumulates in the negatively charged inner side of the mitochondria. When the potential drops, less R123 accumulates in the mitochondria, which results in a lower fluorescence signal. The potential was measured as follows: at the indicated times, a 500-ml sample of the cell suspension was taken and transferred to an Eppendorf minivial. To this sample, 100 ml of 6 mM R123 in buffer D was added. After incubation for 10 min at 37°C, the cell suspension was centrifuged for 5 min at 80 3 g. The cell pellet was resuspended in 200 ml of buffer D, containing 0.2 mM R123 and 10 mM propidium iodide, to prevent loss of R123 and to stain nonviable cells, respectively. The samples were transferred to FACScan tubes and analyzed immediately. Analysis was performed at a flow rate of 60 ml/min. R123 fluorescence was detected by the FL1 detector with an emission detection limit below 560 nm. Propidium iodide fluorescence was detected by the FL3 detector, with emission detection above 620 nm. Per sample 3,000 to 5,000 cells were counted (Van de Water et al., 1993)” | | Short / easy Medium accurancy

Taxonomic applicability:
Mitochondrial dysfunction is a universal event occurring in cells of any species (Farooqui and Farooqui, 2012). Many invertebrate species (drosophila, C, elegans) are considered as potential models to study mitochondrial function. New data on marine invertebrates, such as molluscs and crustaceans and non-Drosophila species, are emerging (Martinez-Cruz et al., 2012). Mitochondrial dysfunction can be measured in animal models used for toxicity testing (Winklhofer and Haass, 2010; Waerzeggers et al., 2010) as well as in humans (Winklhofer and Haass, 2010).
- Revision of AOP3 (Project: NP/EFSA/PREV/2024/02): Endogenous ROS formation by complex I: In mammals, complex I is a dominant site of mitochondrial ROS, especially via RET. In plants (Senkler et al. 2017; Maldonado), mitochondria contain alternative NAD(P)H dehydrogenases and an alternative oxidase (AOX) that bypass Complex I and III These pathways reduce ROS formation by preventing over-reduction of the ETC. Complex I still produces ROS, but generally less damaging due to AOX. Yeast: S. cerevisiae lacks a canonical Complex I entirely, relying instead on alternative NADH dehydrogenases. Consequently, mitochondrial ROS production from a Complex I-like source is absent. Other fungi with true Complex I (e.g., Neurospora crassa) do generate ROS similar to animals. - Not endorsed

References:
Adam-Vizi V. Production of reactive oxygen species in brain mitochondria: contribution by electron transport chain and non-electron transport chain sources. Antioxid Redox Signal. 2005, 7(9-10):1140-1149.
Adam-Vizi, V., & Starkov, A. A. (2010). Calcium and mitochondrial reactive oxygen species generation: How to read the facts. Journal of Alzheimer's Disease : JAD, 20 Suppl 2, S413-S426. doi:10.3233/JAD-2010-100465
Adiele, R. C., Stevens, D., & Kamunde, C. (2012). Differential inhibition of electron transport chain enzyme complexes by cadmium and calcium in isolated rainbow trout (oncorhynchus mykiss) hepatic mitochondria. Toxicological Sciences, 127(1), 110-119. doi:10.1093/toxsci/kfs091
Bal-Price A. and Guy C. Brown. Nitric-oxide-induced necrosis and apoptosis in PC12 cells mediated by mitochondria. J. Neurochemistry, 2000, 75: 1455-1464.
Bal-Price A, Matthias A, Brown GC., Stimulation of the NADPH oxidase in activated rat microglia removes nitric oxide but induces peroxynitrite production. J. Neurochem. 2002, 80: 73-80.
Belyaeva, E. A., Sokolova, T. V., Emelyanova, L. V., & Zakharova, I. O. (2012). Mitochondrial electron transport chain in heavy metal-induced neurotoxicity : Effects of cadmium , mercury , and copper. Thescientificworld, 2012, 1-14. doi:10.1100/2012/136063
Blajszczak, C., & Bonini, M. G. (2017). Mitochondria targeting by environmental stressors: Implications for redox cellular signaling. Toxicology, 391, 84-89. doi:10.1016/j.tox.2017.07.013
Brand MD, Nicholls DG. Assessing mitochondrial dysfunction in cells. Biochem J. 2011 Apr 15;435(2):297-312.
Braun RJ. (2012). Mitochondrion-mediated cell death: dissecting yeast apoptosis for a better understanding of neurodegeneration. Front Oncol 2:182.
Cammen M. Corwin, Susannah Christensen. John P. (1990) Electron transport system (ETS) activity as a measure of benthic macrofaunal metabolism MARINE ECOLOGY PROGRESS SERIES- (65) : 171-182.
Chen, Q., Gong, B., & Almasan, A. (2000). Distinct stages of cytochrome c release from mitochondria: Evidence for a feedback amplification loop linking caspase activation to mitochondrial dysfunction in genotoxic stress induced apoptosis. Cell Death and Differentiation, 7(2), 227-233. doi:10.1038/sj.cdd.4400629
Ciapaite, Lolita Van Eikenhorst, Gerco Bakker, Stephan J.L. Diamant, Michaela. Heine, Robert J Wagner, Marijke J. V. Westerhoff, Hans and Klaas Krab (2005) Modular Kinetic Analysis of the Adenine Nucleotide Translocator–Mediated Effects of Palmitoyl-CoA on the Oxidative Phosphorylation in Isolated Rat Liver Mitochondria Diabetes 54:4 944-951.
Correia SC, Santos RX, Perry G, Zhu X, Moreira PI, Smith MA. (2012). Mitochondrial importance in Alzheimer’s, Huntington’s and Parkinson’s diseases. Adv Exp Med Biol 724:205 – 221.
Cozzolino M, Ferri A, Valle C, Carri MT. (2013). Mitochondria and ALS: implications from novel genes and pathways. Mol Cell Neurosci 55:44 – 49.
Creed S, McKenzie M. Measurement of Mitochondrial Membrane Potential with the Fluorescent Dye Tetramethylrhodamine Methyl Ester (TMRM). Methods Mol Biol. 2019;1928:69-76. doi: 10.1007/978-1-4939-9027-6_5. PMID: 30725451.
Desousa BR, Kim KK, Jones AE, Ball AB, Hsieh WY, Swain P, Morrow DH, Brownstein AJ, Ferrick DA, Shirihai OS, Neilson A, Nathanson DA, Rogers GW, Dranka BP, Murphy AN, Affourtit C, Bensinger SJ, Stiles L, Romero N, Divakaruni AS. Calculation of ATP production rates using the Seahorse XF Analyzer. EMBO Rep. 2023 Oct 9;24(10):e56380. doi: 10.15252/embr.202256380. Epub 2023 Aug 7. PMID: 37548091; PMCID: PMC10561364.
Diepart, C, Verrax, J Calderon, PU, Feron, O., Jordan, BF, Gallez, B (2010) Comparison of methods for measuring oxygen consumption in tumor cells in vitroAnalytical Biochemistry 396 (2010) 250–256.
Espinosa JA, Pohan G, Arkin MR, Markossian S. Real-Time Assessment of Mitochondrial Toxicity in HepG2 Cells Using the Seahorse Extracellular Flux Analyzer. Curr Protoc. 2021 Mar;1(3):e75. doi: 10.1002/cpz1.75. Erratum in: Curr Protoc. 2022 Aug;2(8):e551. doi: 10.1002/cpz1.551. PMID: 33735523.
Farooqui T. and . Farooqui, A. A (2012) Oxidative stress in Vertebrates and Invertebrate: molecular aspects of cell signalling. Wiley-Blackwell,Chapter 27, pp:377- 385.
Fan LM, Li JM. Evaluation of methods of detecting cell reactive oxygen species production for drug screening and cell cycle studies. J Pharmacol Toxicol Methods. 2014 Jul-Aug;70(1):40-7.
Fiskum G. Mitochondrial participation in ischemic and traumatic neural cell death. J Neurotrauma. 2000 Oct;17(10):843-55.
Friberg H, Wieloch T. (2002). Mitochondrial permeability transition in acute neurodegeneration. Biochimie 84:241–250.
Fujikawa DG, The Role of Excitotoxic Programmed Necrosis in Acute Brain Injury. Computational and Structural Biotechnology Journal, 2015, 13: 212–221.
Graier WF, Frieden M, Malli R. (2007). Mitochondria and Ca2+ signaling: old guests, new functions. Pflugers Arch 455:375–396.
Green DR. (1998). Apoptotic pathways: the roads to ruin. Cell 94:695-698.
Grivennikova VG, Vinogradov AD. Generation of superoxide by the mitochondrial Complex I. Biochim Biophys Acta. 2006 May-Jun;1757(5-6):553-61. doi: 10.1016/j.bbabio.2006.03.013. Epub 2006 Apr 17. PMID: 16678117.
Hafner RP, Brown GC, Brand MD: Analysis of the control of respiration rate, phosphorylation rate, proton leak rate and protonmotive force in isolated mitochondria using the ‘top-down’ approach of metabolic control theory. Eur J Biochem188 :313 –319,1990.
Hancock, J. T., Desikan, R., & Neill, S. J. (2001). Role of reactive oxygen species in cell signalling pathways. Biochemical Society Transactions, 29(Pt 2), 345-350. doi:10.1042/0300-5127:0290345 [doi]
Hao, Y., Huang, J., Liu, C., Li, H., Liu, J., Zeng, Y., . . . Li, R. (2016). Differential protein expression in metallothionein protection from depleted uranium-induced nephrotoxicity. Scientific Reports, doi:10.1038/srep38942
Hao, Y., Ren, J., Liu, C., Li, H., Liu, J., Yang, Z., . . . Su, Y. (2014). Zinc protects human kidney cells from depleted uranium induced apoptosis. Basic & Clinical Pharmacology & Toxicology, 114, 271-280. doi:10.1111/bcpt.12167
Hinkle PC (1995) Measurement of ADP/O ratios. In Bioenergetics: A Practical Approach. Brown GC, Cooper CE, Eds. Oxford, U.K., IRL Press, p.5 –6.
Huerta-García, E., Perez-Arizti, J. A., Marquez-Ramirez, S. G., Delgado-Buenrostro, N. L., Chirino, Y. I., Iglesias, G. G., & Lopez-Marure, R. (2014). Titanium dioxide nanoparticles induce strong oxidative stress and mitochondrial damage in glial cells. Free Radical Biology and Medicine, 73, 84-94. doi:10.1016/j.freeradbiomed.2014.04.026
Hüser, J., Rechenmacher, C. E., & Blatter, L. A. (1998). Imaging the permeability pore transition in single mitochondria. Biophysical Journal, 74(4), 2129-2137. doi:10.1016/S0006-3495(98)77920-2
Hynes, J.. Marroquin, L.D Ogurtsov, V.I. Christiansen, K.N. Stevens, G.J. Papkovsky, D.B. Will, Y. (2006)) Investigation of drug-induced mitochondrial toxicity using fluorescence-based oxygen-sensitive probes, Toxicol. Sci. 92 186–200.
James, P.E. Jackson, S.K.. Grinberg, O.Y Swartz, H.M. (1995) The effects of endotoxin on oxygen consumption of various cell types in vitro: an EPR oximetry study, Free Radic. Biol. Med. 18 (1995) 641–647.
Kang J, Pervaiz S. (2012). Mitochondria: Redox Metabolism and Dysfunction. Biochem Res Int 2012:896751.
Kann O, Kovács R. (2007). Mitochondria and neuronal activity. Am J Physiol Cell Physiol 292:C641-576.
Karlsson, H. L., Gustafsson, J., Cronholm, P., & Möller, L. (2009). Size-dependent toxicity of metal oxide particles—A comparison between nano- and micrometer size. Toxicology Letters, 188(2), 112-118. doi:10.1016/j.toxlet.2009.03.014
Knott Andrew B., Guy Perkins, Robert Schwarzenbacher & Ella Bossy-Wetzel. Mitochondrial fragmentation in neurodegeneration. Nature Reviews Neuroscience, 2008, 229: 505-518.
Kruidering, M., Van De Water, B., De Heer, E., Mulder, G. J., & Nagelkerke, J. F. (1997). Cisplatin-induced nephrotoxicity in porcine proximal tubular cells: Mitochondrial dysfunction by inhibition of complexes I to IV of the respiratory chain. The Journal of Pharmacology and Experimental Therapeutics, 280(2), 638-649.
Llaudet E, Hatz S, Droniou M, Dale N. Microelectrode biosensor for real-time measurement of ATP in biological tissue. Anal Chem. 2005, 77(10):3267-73.
Lee HC, Wei YH. (2012). Mitochondria and aging. Adv Exp Med Biol 942:311-327.
Leonard AP, Cameron RB, Speiser JL, Wolf BJ, Peterson YK, Schnellmann RG, Beeson CC, Rohrer B. Quantitative analysis of mitochondrial morphology and membrane potential in living cells using high-content imaging, machine learning, and morphological binning. Biochim Biophys Acta. 2015 Feb;1853(2):348-60. doi: 10.1016/j.bbamcr.2014.11.002. Epub 2014 Nov 13. PMID: 25447550; PMCID: PMC4289477.
Li N, Ragheb K, Lawler G, Sturgis J, Rajwa B, et al. Mitochondrial complex I inhibitor rotenone induces apoptosis through enhancing mitochondrial reactive oxygen species production. J Biol Chem.2003;278:8516–8525.
Lin MT, Beal MF. Mitochondrial dysfunction and oxidative stress in neurodegenerative diseases. Nature 2006. 443:787-795.
Maldonado M, Padavannil A, Zhou L, Guo F, Letts JA. Atomic structure of a mitochondrial complex I intermediate from vascular plants. Elife. 2020 Aug 25;9:e56664. doi: 10.7554/eLife.56664. PMID: 32840211; PMCID: PMC7447434.
Martin LJ. (2011). Mitochondrial pathobiology in ALS. J Bioenerg Biomembr 43:569 – 579.
Martinez-Cruz, Oliviert Sanchez-Paz, Arturo Garcia-Carreño, Fernando Jimenez-Gutierrez, Laura Ma. de los Angeles Navarrete del Toro and Adriana Muhlia-Almazan. Invertebrates Mitochondrial Function and Energetic Challenges (www.intechopen.com), Bioenergetics, Edited by Dr Kevin Clark, ISBN 978-953-51-0090-4, Publisher InTech, 2012, 181-218.
Mathews, C. K., Holde, K. E. van, Appling, D. R., & Anthony-Cahill, S. J. (2013). Biochemistry (4th ed.). Toronto: Pearson.
McBride HM, Neuspiel M, Wasiak S. (2006). Mitochondria: more than just a powerhouse. Curr Biol 16:R551–560.
McCord, J.M. and I. Fidovich (1968) The Reduction of Cytochrome C by Milk Xanthine Oxidase. J. Biol. Chem. 243:5733-5760.
Mei Y, Thompson MD, Cohen RA, Tong X. (2013) Endoplasmic Reticulum Stress and Related Pathological Processes. J Pharmacol Biomed Anal.. 1:100-107.
Miccadei, S., & Floridi, A. (1993). Sites of inhibition of mitochondrial electron transport by cadmium. Elsevier Scientific Publishers Ireland Ltd., 89, 159-167.Xu, X. M., & Møller, S. G. (2010). ROS removal by DJ-1: Arabidopsis as a new model to understand Parkinson's Disease. Plant signaling & behavior, 5(8), 1034–1036. doi:10.4161/psb.5.8.12298
Modjtahedi N, Giordanetto F, Madeo F, Kroemer G. Apoptosis-inducing factor: vital and lethal. Trends Cell Biol. 2006 May;16(5):264-72.
Mookerjee SA, Gerencser AA, Nicholls DG, Brand MD. Quantifying intracellular rates of glycolytic and oxidative ATP production and consumption using extracellular flux measurements. J Biol Chem. 2017 Apr 28;292(17):7189-7207. doi: 10.1074/jbc.M116.774471. Epub 2017 Mar 7. Erratum in: J Biol Chem. 2018 Aug 10;293(32):12649-12652. doi: 10.1074/jbc.AAC118.004855. PMID: 28270511; PMCID: PMC5409486.
Motawe ZY, Abdelmaboud SS, Breslin JW. Evaluation of Glycolysis and Mitochondrial Function in Endothelial Cells Using the Seahorse Analyzer. Methods Mol Biol. 2024;2711:241-256. doi: 10.1007/978-1-0716-3429-5_20. PMID: 37776463; PMCID: PMC11368073.
Nunnari J, Suomalainen A. (2012). Mitochondria: in sickness and in health. Cell 148:1145–1159. Hajnóczky G, Csordás G, Das S, Garcia-Perez C, Saotome M, Sinha Roy S, Yi M. (2006). Mitochondrial calcium signalling and cell death: approaches for assessing the role of mitochondrial Ca2+ uptake in apoptosis. Cell Calcium 40:553-560.
Oliviert Martinez-Cruz, Arturo Sanchez-Paz, Fernando Garcia-Carreño, Laura Jimenez-Gutierrez, Ma. de los Angeles Navarrete del Toro and Adriana Muhlia-Almazan. Invertebrates Mitochondrial Function and Energetic Challenges (www.intechopen.com), Bioenergetics, Edited by Dr Kevin Clark, ISBN 978-953-51-0090-4, Publisher InTech, 2012, 181-218.
Orrenius, S., Gogvadze, V., & Zhivotovsky, B. (2015). Calcium and mitochondria in the regulation of cell death. Biochemical and Biophysical Research Communications, 460(1), 72-81. doi:10.1016/j.bbrc.2015.01.137
Owen, J. B., & Butterfield, D. A. (2010). Measurement of oxidized/reduced glutathione ratio. Methods in Molecular Biology (Clifton, N.J.), 648, 269-277. doi:10.1007/978-1-60761-756-3_18 [doi]
Owens R.G. and King F.D. The measurement of respiratory lectron-transport system activity in marine zooplankton. Mar. Biol. 1975, 30:27-36.
Pan, Y., Leifer, A., Ruau, D., Neuss, S., Bonrnemann, J., Schmid, G., . . . Jahnen-Dechent, W. (2009). Gold nanoparticles of diameter 1.4 nm trigger necrosis by oxidative stress and mitochondrial damage. Small, 5(8), 2067-2076. doi:10.1002/smll.200900466
Petronilli V, Miotto G, Canton M, Brini M, Colonna R, Bernardi P, Di Lisa F: Transient and long-lasting openings of the mitochondrial permeability transition pore can be monitored directly in intact cells by changes in mitochondrial calcein fluorescence. Biophys J 1999, 76:725-734.
Plitzko B, Loesgen S. Measurement of Oxygen Consumption Rate (OCR) and Extracellular Acidification Rate (ECAR) in Culture Cells for Assessment of the Energy Metabolism. Bio Protoc. 2018 May 20;8(10):e2850. doi: 10.21769/BioProtoc.2850. PMID: 34285967; PMCID: PMC8275291.
Pourahmad, J., Ghashang, M., Ettehadi, H. A., & Ghalandari, R. (2006). A search for cellular and molecular mechanisms involved in depleted uranium (DU) toxicity. Environmental Toxicology, 21(4), 349-354. doi:10.1002/tox.20196
Pozzan, T., & Rudolf, R. (2009). Measurements of mitochondrial calcium in vivo. Biochimica Et Biophysica Acta (BBA) - Bioenergetics, 1787(11), 1317-1323. doi:https://doi.org/10.1016/j.bbabio.2008.11.012
Promega GSH-Glo Glutathione Assay Technical Bulletin, TB369, Promega Corporation, Madison, WI.
Pryor, W.A., J.P. Stanley, and E. Blair. (1976) Autoxidation of polyunsaturated fatty acids: II. A Suggested mechanism for the Formation of TBA-reactive materials from prostaglandin-like Endoperoxides. Lipids, 11:370-379.
Radkowsky, A.E. and E.M. Kosower (1986) Bimanes 17. (Haloalkyl)-1,5-diazabicyclo[3.3.O]octadienediones (halo-9,10- dioxabimanes): reactivity toward the tripeptide thiol, glutathione, J. Am. Chem. Soc 108:4527-4531.
Roos, D., Seeger, R., Puntel, R., & Vargas Barbosa, N. (2012). Role of calcium and mitochondria in MeHg-mediated cytotoxicity. Journal of Biomedicine and Biotechnology, 2012, 1-15. doi:10.1155/2012/248764
Ruch, W., P.H. Cooper, and M. Baggiollini (1983) Assay of H2O2 production by macrophages and neutrophils with Homovanillic acid and horseradish peroxidase. J. Immunol Methods 63:347-357.
Sanders LH, McCoy J, Hu X, Mastroberardino PG, Dickinson BC, Chang CJ, Chu CT, Van Houten B, Greenamyre JT. (2014a). Mitochondrial DNA damage: molecular marker of vulnerable nigral neurons in Parkinson's disease. Neurobiol Dis. 70:214-23.
Sanders LH, Howlett EH2, McCoy J, Greenamyre JT. (2014b) Mitochondrial DNA damage as a peripheral biomarker for mitochondrial toxin exposure in rats. Toxicol Sci. Dec;142(2):395-402.
Santos, N. A. G., Catão, C. S., Martins, N. M., Curti, C., Bianchi, M. L. P., & Santos, A. C. (2007). Cisplatin-induced nephrotoxicity is associated with oxidative stress, redox state unbalance, impairment of energetic metabolism and apoptosis in rat kidney mitochondria. Archives of Toxicology, 81(7), 495-504. doi:10.1007/s00204-006-0173-2
Scaduto RC Jr, Grotyohann LW. Measurement of mitochondrial membrane potential using fluorescent rhodamine derivatives. Biophys J. 1999 Jan;76(1 Pt 1):469-77. doi: 10.1016/S0006-3495(99)77214-0. PMID: 9876159; PMCID: PMC1302536.
Senkler J, Senkler M, Braun HP. Structure and function of complex I in animals and plants - a comparative view. Physiol Plant. 2017 Sep;161(1):6-15. doi: 10.1111/ppl.12561. Epub 2017 Apr 26. Erratum in: Physiol Plant. 2018 Nov;164(3):364-365. doi: 10.1111/ppl.12844. PMID: 28261805.
Shaki, F., Hosseini, M. J., Ghazi-Khansari, M., & Pourahmad, J. (2012). Toxicity of depleted uranium on isolated rat kidney mitochondria. Biochimica Et Biophysica Acta - General Subjects, 1820(12), 1940-1950. doi:10.1016/j.bbagen.2012.08.015
Shaki, F., Hosseini, M., Ghazi-Khansari, M., & Pourahmad, J. (2013). Depleted uranium induces disruption of energy homeostasis and oxidative stress in isolated rat brain mitochondria. Metallomics, 5(6), 736-744. doi:10.1039/c3mt00019b
Single B, Leist M, Nicotera P. Simultaneous release of adenylate kinase and cytochrome c in cell death. Cell Death Differ. 1998 Dec;5(12):1001-3.
Tahira Farooqui and Akhlaq A. Farooqui. (2012) Oxidative stress in Vertebrates and Invertebrate: molecular aspects of cell signalling. Wiley-Blackwell,Chapter 27, pp:377- 385.
Tarpley, M.M., D.A. Wink, and M.B. Grisham (2004) Methods for detection of reactive Metabolites of Oxygen and Nitrogen: in vitro and in vivo considerations. Am . J. Physiol Regul Integr Comp Physiol. 286:R431-R444.
Valdebenito GE, Duchen MR. Monitoring Mitochondrial Membrane Potential in Live Cells Using Time-Lapse Fluorescence Imaging. Methods Mol Biol. 2022;2497:319-324. doi: 10.1007/978-1-0716-2309-1_22. PMID: 35771453.
Valko, M., Morris, H., & Cronin, M. T. (2005). Metals, toxicity and oxidative stress. Current Medicinal Chemistry, 12(10), 1161-1208. doi:10.2174/0929867053764635 [doi]
von Heimburg, D. Hemmrich, K. Zachariah S.,. Staiger, H Pallua, N.(2005) Oxygen consumption in undifferentiated versus differentiated adipogenic mesenchymal precursor cells, Respir. Physiol. Neurobiol. 146 (2005) 107–116.
Waerzeggers, Yannic Monfared, Parisa Viel, Thomas Winkeler, Alexandra Jacobs, Andreas H. (2010) Mouse models in neurological disorders: Applications of non-invasive imaging, Biochimica et Biophysica Acta (BBA) - Molecular Basis of Disease, Volume 1802, Issue 10, Pages 819-839.
Walker JE, Skehel JM, Buchanan SK. (1995) Structural analysis of NADH: ubiquinone oxidoreductase from bovine heart mitochondria. Methods Enzymol.;260:14–34.
Wang A, Costello S, Cockburn M, Zhang X, Bronstein J, Ritz B. (2011). Parkinson’s disease risk from ambient exposure to pesticides. Eur J Epidemiol 26:547-555.
Wang, L., Li, J., Li, J., & Liu, Z. (2009). Effects of lead and/or cadmium on the oxidative damage of rat kidney cortex mitochondria. Biol.Trace Elem.Res., 137, 69-78. doi:10.1007/s12011-009-8560-1
Wang Y., and Qin ZH., Molecular and cellular mechanisms of excitotoxic neuronal death, Apoptosis, 2010, 15:1382-1402.
Wieloch T. (2001). Mitochondrial Involvement in Acute Neurodegeneration 52:247–254.
Winklhofer, K. Haass,C (2010) Mitochondrial dysfunction in Parkinson's disease, Biochimica et Biophysica Acta (BBA) - Molecular Basis of Disease, 1802: 29-44.
Wong A, Cortopassi GA. High-throughput measurement of mitochondrial membrane potential in a neural cell line using a fluorescence plate reader. Biochem Biophys Res Commun. 2002 Nov 15;298(5):750-4. doi: 10.1016/s0006-291x(02)02546-9. PMID: 12419317.
Yoo I, Ahn I, Lee J, Lee N. Extracellular flux assay (Seahorse assay): Diverse applications in metabolic research across biological disciplines. Mol Cells. 2024 Aug;47(8):100095. doi: 10.1016/j.mocell.2024.100095. Epub 2024 Jul 18. PMID: 39032561; PMCID: PMC11374971.
Yuan, Y., Zheng, J., Zhao, T., Tang, X., & Hu, N. (2016). Uranium-induced rat kidney cell cytotoxicity is mediated by decreased endogenous hydrogen sulfide (H2S) generation involved in reduced Nrf2 levels. Toxicology Research, 5(2), 660-673. doi:10.1039/C5TX00432B
Zhang, H., Chang, Z., Mehmood, K., Abbas, R. Z., Nabi, F., Rehman, M. U., . . . Zhou, D. (2018). Nano copper induces apoptosis in PK-15 cells via a mitochondria-mediated pathway. Biological Trace Element Research, 181(1), 62-70. doi:10.1007/s12011-017-1024-0
Zhou, M., Z.Diwu, Panchuk-Voloshina, N. and R.P. Haughland (1997), A Stable nonfluorescent derivative of resorufin for the fluorometric determination of trace hydrogen peroxide: application in detecting the activity of phagocyte NADPH oxidase and other oxidases. Anal. Biochem 253:162-168.